Kpnb1 (MGI:MGI:107532)
Organism: Mus musculus
Type: Gene Ontology causal activity model

Annotated activities:
- Kpnb1 has Hsp90 protein binding; occurs in connective tissue cell [direct assay: PMID 19581287]
- Kpnb1 has importin-alpha family protein binding; input Kpna7 [physical interaction: PMID 20699224]
- Kpnb1 has importin-alpha family protein binding; input Kpna2 [physical interaction: PMID 20699224]
- Kpnb1 acts causally upstream of or within ribosomal protein import into nucleus [direct assay: PMID 11809816]
- Kpnb1 acts causally upstream of or within protein import into nucleus [sequence orthology: PMID 15964792]
- Kpnb1 has nuclear import signal receptor activity [direct assay: PMID 15689618]
- Kpnb1 has protein binding; input Nr3c1; occurs in connective tissue cell [physical interaction: PMID 19581287]
- Kpnb1 has protein binding [physical interaction: PMID 10891500]
- Kpnb1 has protein binding; input Kpna2 [physical interaction: PMID 15719015]
- Kpnb1 has protein binding; input Rabl2; occurs in testis [physical interaction: PMID 23055941]
- Kpnb1 has protein binding; input Ran [physical interaction: PMID 11809816]
- Kpnb1 has protein binding; input Nup62; occurs in connective tissue cell [physical interaction: PMID 19581287]
- Kpnb1 has protein binding; input Gata1 [physical interaction: PMID 17548362]
- Kpnb1 has protein binding; input Gata4 [physical interaction: PMID 17548362]
Other statements:
- Kpnb1 (part of protein-containing complex) [direct assay: PMID 19796622]